Regulon: RL4253 regulon
Organism: Rhizobium leguminosarum bv. viciae 3841
Source: RegPrecise 3
Regulator type: Transcription factor
Regulation mode: repressor
Size: 5 genes in 2 operons
Method: comparative genomics reconstruction; positions are relative to the first gene's start codon
Biological process: Sugar utilization
Regulator family: LacI
Regulator locus tag: RL4253
Regulog: RL4253 - Rhizobiales

Regulated operons:
Operon RL4252-RL4251-RL4250-RL4249
  Sites: GAATGGAAACGTTTTAAATT at -245 (score 6.1); GATTTATAACGTTTTAAATT at -124 (score 6.4)
  RL4252: sugar ABC transporter, substrate-binding component
  RL4251: sugar ABC transporter, permease protein
  RL4250: sugar ABC transporter, permease protein
  RL4249: sugar ABC transporter, ATP-binding protein
Operon RL4253
  Sites: AATTTAAAACGTTATAAATC at -203 (score 6.4); AATTTAAAACGTTTCCATTC at -82 (score 6.1)
  RL4253: Transcriptional regulator, LacI family
